MNXR149076: decanoyl-[acp]:NADP+ trans-2-oxidoreductase

Reaction: NADP(+) (MNXM5) + decanoyl-[acyl-carrier protein] (MNXM728616) = trans-Dec-2-enoyl-[acp] (MNXM733433) + NADPH (MNXM738702)
Not balanced or not checked.
EC numbers: 1.3.1.-; 1.3.1.10 (enoyl-[acyl-carrier-protein] reductase (NADPH, Si-specific)); 1.3.1.104 (enoyl-[acyl-carrier-protein] reductase); 1.3.1.39 (enoyl-[acyl-carrier-protein] reductase (NADPH, Re-specific))

The same reaction in each source database:
- KEGG R04962 (decanoyl-[acp]:NADP+ trans-2-oxidoreductase): Decanoyl-[acp] + NADP+ <=> trans-Dec-2-enoyl-[acp] + NADPH + H+
